EC 2.5.1.57: N-acylneuraminate-9-phosphate synthase (BRENDA)
Reaction: phosphoenolpyruvate + N-acyl-D-mannosamine 6-phosphate + H2O = N-acylneuraminate 9-phosphate + phosphate
Class: Transferases > Transferring alkyl or aryl groups, other than methyl groups > Transferring alkyl or aryl groups, other than methyl groups (only sub-subclass identified to date)
Synonyms: DmSAS, EC 4.1.3.20, N-acetylneuraminate 9-phosphate synthase, N-acetylneuraminate-9-phosphate lyase, N-acetylneuraminate-9-phosphate sialic acid 9-phosphate synthase, N-acetylneuraminate-9-phosphate synthetase, N-acetylneuraminic acid 9-phosphate synthase, N-acetylneuraminic acid 9-phosphate synthetase, N-acetylneuraminic acid phosphate synthase, N-acetylneuraminic acid-9-phosphate synthase, N-acylneuraminate-9-phosphate pyruvate-lyase (pyruvate-phosphorylating), NANS, Neu5Ac 9-phosphate synthase, Neu5Ac 9-phosphate synthetase, neu5ac-9-P synthase, neuac-9-phosphate synthase, NeuNAc phosphate synthase, NeuNAc-9-P synthase, NPS, SAS, sialic acid 9-phosphate synthase, sialic acid synthase
KEGG pathways: Amino sugar and nucleotide sugar metabolism
MetaCyc pathways: CMP-N-acetylneuraminate biosynthesis I (eukaryotes)

Protein in Homo sapiens: human [Watson 1966b]; NANS (Q9NR45) (amino acid sequence) [Chen 2002, Kim 2002]; expression in Sf9 system [Viswanathan 2005]; NANS (Q9NR45) [Gulesserian 2007, Reaves 2008]; studied in [Hao 2005, Go 2007, Hao 2006, Hamada 2006, Castilho 2008]
Natural substrates and products in Homo sapiens: N-acetyl-D-mannosamine 6-phosphate + phosphoenolpyruvate + H2O -> N-acetyl-neuraminate 9-phosphate + phosphate [Watson 1966b]
Substrates and products in Homo sapiens: N-acyl-D-mannosamine 6-phosphate + phosphoenolpyruvate + H2O -> N-acylneuraminic acid 9-phosphate + phosphate [Watson 1966b]; N-glycolyl-D-mannosamine 6-phosphate + phosphoenolpyruvate + H2O -> N-glycolyl-neuraminate 9-phosphate + phosphate [Watson 1966b]; N-acetyl-D-mannosamine 6-phosphate + phosphoenolpyruvate + H2O -> N-acetylneuraminic acid 9-phosphate + phosphate [Gulesserian 2007]; D-mannose 6-phosphate + ? -> ? [Hao 2005]; N-acetyl-D-mannosamine 6-phosphate + phosphoenolpyruvate + H2O -> N-acetyl-neuraminate 9-phosphate + phosphate [Hao 2005, Go 2007, Hao 2006]; D-mannose 6-phosphate + phosphoenolpyruvate + H2O -> 2-keto-3-deoxy-D-glycero-D-galacto-nonulosonic acid 9-phosphate + phosphate [Hao 2006, Reaves 2008]; N-acetyl-D-mannosamine 6-phosphate + phosphoenolpyruvate + H2O -> N-acetylneuraminate 9-phosphate + phosphate [Hamada 2006]; N-acyl-D-mannosamine 6-phosphate + phosphoenolpyruvate + H2O -> N-acylneuraminate 9-phosphate + phosphate [Reaves 2008, Castilho 2008]
Metals and ions in Homo sapiens: Cd2+ (1 mM, 30% increase of activity) [Hao 2005]; Mn2+ (1 mM, 15% increase of activity) [Hao 2005]; Mg2+ (required) [Hao 2006]; Mn2+ (activity is favored by the presence of Mn2+ ions at a concentration of 12.5 mM) [Reaves 2008]
Inhibitors (-) in Homo sapiens: Ba2+ (1 mM, 93% decrease of activity) [Hao 2005]; Ca2+ (1 mM, 76% decrease of activity) [Hao 2005]; Co2+ (1 mM, 15% decrease of activity) [Hao 2005]; Cu2+ (1 mM, 68% decrease of activity) [Hao 2005]; EDTA (10 mM, complete inhibition) [Hao 2005]; Fe2+ (1 mM, 79% decrease of activity) [Hao 2005]; Ni2+ (1 mM, 24% decrease of activity) [Hao 2005]; Zn2+ (1 mM, 87% decrease of activity) [Hao 2005]; Mg2+ (12.5 mM Mg2+ decrease the ability for N-acetylneuraminate 9-phosphate synthesis by almost half, while the 2-keto-3-deoxy-D-glycero-D-galacto-nonulosonic acid 9-phosphate synthetic activity drops by 20%) [Reaves 2008]
KM in Homo sapiens: 1.04 mM for N-acetyl-D-mannosamine 6-phosphate (in 50 mM bicine pH 7.5 at 37°C) [Hao 2005]; 2.62 mM for D-mannose 6-phosphate (in 50 mM bicine pH 7.5 at 37°C) [Hao 2005]; 1.04 mM for N-acetyl-D-mannosamine 6-phosphate (wild type enzyme, at 37°C) [Hao 2006]; 1.26 mM for N-acetyl-D-mannosamine 6-phosphate (mutant enzyme M42T, at 37°C) [Hao 2006]; 1.72 mM for N-acetyl-D-mannosamine 6-phosphate (mutant enzyme M42L, at 37°C) [Hao 2006]; 2.5-5 mM for D-mannose 6-phosphate (mutant enzyme M42L, at 37°C) [Hao 2006]; 2.62 mM for D-mannose 6-phosphate (wild type enzyme, at 37°C) [Hao 2006]
kcat in Homo sapiens: 0.67 s-1 for D-mannose 6-phosphate (in 50 mM bicine pH 7.5 at 37°C) [Hao 2005]; 1.31 s-1 for N-acetyl-D-mannosamine 6-phosphate (in 50 mM bicine pH 7.5 at 37°C) [Hao 2005]; 0.008 s-1 for D-mannose 6-phosphate (mutant enzyme M42L, at 37°C) [Hao 2006]; 0.011 s-1 for D-mannose 6-phosphate (wild type enzyme, at 37°C) [Hao 2006]; 0.013 s-1 for N-acetyl-D-mannosamine 6-phosphate (mutant enzyme M42T, at 37°C) [Hao 2006]; 0.016 s-1 for N-acetyl-D-mannosamine 6-phosphate (mutant enzyme M42L, at 37°C) [Hao 2006]; 0.022 s-1 for N-acetyl-D-mannosamine 6-phosphate (wild type enzyme, at 37°C) [Hao 2006]
Specific activity in Homo sapiens: 0.26 µmol/min/mg [Watson 1966b]; 0.22 µmol/min/mg (in the presence of 12.5 mM MnCl2, 8.3 mM phosphoenolpyruvate and 12.5 mM D-mannose 6-phosphate) [Reaves 2008]; 11.7 µmol/min/mg (in the presence of 12.5 mM MnCl2, 8.3 mM phosphoenolpyruvate and 2.5 mM N-acyl-D-mannosamine 6-phosphate) [Reaves 2008]
Source tissue in Homo sapiens: blood [Watson 1966b]; erythrocyte [Watson 1966b]; submaxillary gland [Watson 1966b]; brain [Gulesserian 2007]; Caco-2 cell [Go 2007]; HeLa cell [Go 2007]; LS174T cell [Go 2007]
Variants in Homo sapiens: M42L (mutant shows the additional 2-keto-3-deoxy-D-glycero-D-galacto-nonulosonic acid 9-phosphate synthase activity like the wild type enzyme) [Hao 2006]; M42T (the mutation abolishes the 2-keto-3-deoxy-D-glycero-D-galacto-nonulosonic acid 9-phosphate synthase activity completely without compromising the Neu5Ac-9-P synthase activity) [Hao 2006]; by replacing the antifreeze-like domain of the human NeuNAc-9-P synthase with the mouse antifreeze-like domain, the chimeric protein retains almost half of the ability of the human enzyme for 2-keto-3-deoxy-D-glycero-D-galacto-nonulosonic acid-9-phosphate synthesis while the N-acetylneuraminate 9-phosphate production is reduced to less than 10%, the chimeric enzyme is less resistant to high temperatures compared to the wild type enzyme [Reaves 2008]
Subunits in Homo sapiens: dimer or trimer (the molecular weight is more than the size of a dimer, but smaller than a trimer) [Hao 2005]; homodimer (2 * 43000, SDS-PAGE) [Reaves 2008]; homodimer (2 * 41000, gel filtration) [Reaves 2008]
Molecular weight in Homo sapiens: 40000 Da (SDS-PAGE) [Gulesserian 2007]; 42360 Da (calculated from sequence of cDNA) [Hao 2005]; 42360 Da (ESI mass spectrometry) [Hao 2005]; 100100 Da (SDS-PAGE) [Hao 2005]; 41000 Da (2 * 41000, gel filtration) [Reaves 2008]; 43000 Da (2 * 43000, SDS-PAGE) [Reaves 2008]; 82000 Da (gel filtration) [Reaves 2008]; 86000 Da (SDS-PAGE) [Reaves 2008]; 42000 Da (SDS-PAGE) [Castilho 2008]
pH optimum in Homo sapiens: 7.5 [Hao 2005]
pH range in Homo sapiens: 6-10 [Hao 2005]
Temperature optimum in Homo sapiens: 37 °C [Hao 2005]
Temperature range in Homo sapiens: 10-70 °C [Hao 2005]
pI in Homo sapiens: 6.7 (SDS-PAGE) [Gulesserian 2007]
Thermal stability in Homo sapiens: 37-65 °C (the enzyme loses 43% of its initial KDN-9-P synthetic activity after 10 min at 37°C or 55°C, treatment for 10 min at 65°C results in retention of 26% and 39% of N-acetylneuraminate 9-phosphate and 2-keto-3-deoxy-D-glycero-D-galacto-nonulosonic acid-9-phosphate activity respectively) [Reaves 2008]
Cloning in Homo sapiens: expressed in Escherichia coli BL21 cells [Hao 2005]; expressed in Escherichia coli [Hao 2006]; expressed in Arabidopsis thaliana [Castilho 2008]
Purification in Homo sapiens: Ni2+-Sepharose Fast Flow column chromatography [Hao 2005]; Ni2+ chelating Sepharose column chromatography [Hao 2006]; HisTrap column chromatography and HiTrap SP column chromatography [Hamada 2006]
Application in Homo sapiens: synthesis (synthesis of CMP-N-acetylneuraminic acid in Sf9 expression system by coexpression of enzyme with UDP-GlcNAc-2-epimerase/ManNAc kinase and CMP-sialic acid synthetase plus addition of N-acetylglucosamine) [Viswanathan 2005]
Names used in Homo sapiens: SAS [Gulesserian 2007, Hamada 2006]; sialic acid synthase [Gulesserian 2007, Hamada 2006]; N-acetylneuraminic acid-9-phosphate synthase [Hao 2005]; NeuNAc-9-P synthase [Hao 2005, Reaves 2008]; N-acetylneuraminic acid 9-phosphate synthetase [Go 2007]; Neu5Ac 9-phosphate synthetase [Go 2007]; NPS [Go 2007]; N-acetylneuraminic acid 9-phosphate synthase [Hao 2006]; Neu5Ac 9-phosphate synthase [Hao 2006]; N-acetylneuraminate 9-phosphate synthase [Hamada 2006]; N-acetylneuraminic acid phosphate synthase [Reaves 2008, Castilho 2008]; NeuNAc phosphate synthase [Reaves 2008]; NANS [Castilho 2008]

Protein in Rattus norvegicus: rat; Sprague-Dawley [Corfield 1985, Corfield 1983]; rat [Van Rinsum 1984, Watson 1966b, Chen 2002]
Natural substrates and products in Rattus norvegicus: N-acetyl-D-mannosamine 6-phosphate + phosphoenolpyruvate + H2O -> N-acetyl-neuraminate 9-phosphate + phosphate (sialic acid metabolism, biosynthesis of N-acetyl-D-neuraminic acid via its 9-phosphate) [Corfield 1985]; N-acetyl-D-mannosamine 6-phosphate + phosphoenolpyruvate + H2O -> N-acetyl-neuraminate 9-phosphate + phosphate (final steps of the biosynthetic pathway of N-acetylneuraminic acid) [Van Rinsum 1984]; N-acetyl-D-mannosamine 6-phosphate + phosphoenolpyruvate + H2O -> N-acetyl-neuraminate 9-phosphate + phosphate [Corfield 1983, Watson 1966b, Chen 2002]
Substrates and products in Rattus norvegicus: N-acetyl-D-mannosamine 6-phosphate + phosphoenolpyruvate + H2O -> N-acetyl-neuraminate 9-phosphate + phosphate [Corfield 1985, Van Rinsum 1984]
Metals and ions in Rattus norvegicus: Fe2+ [Watson 1966b]; Mg2+ [Watson 1966b]; Mn2+ [Watson 1966b]; Ca2+ or Cu2+ does not substitute for Mg2+ [Watson 1966b, Chen 2002]; Ni2+ [Watson 1966b]; Fe2+ (absolute requirement for divalent cations) [Chen 2002]; Mg2+ (absolute requirement for divalent cations) [Chen 2002]; Mn2+ (absolute requirement for divalent cations) [Chen 2002]; Ni2+ (absolute requirement for divalent cations) [Chen 2002]
Inhibitors (-) in Rattus norvegicus: NaF [Van Rinsum 1984]; 5,5'-dithio-bis(2-nitrobenzoic acid) [Chen 2002]; N-ethylmaleimide [Chen 2002]
KM in Rattus norvegicus: 0.21 mM for N-acetyl-D-mannosamine 6-phosphate (in presence of NaF) [Van Rinsum 1984]; 0.25 mM for N-acetyl-D-mannosamine 6-phosphate [Van Rinsum 1984]; 0.035 mM for N-acetyl-D-mannosamine 6-phosphate [Chen 2002]; 0.1 mM for phosphoenolpyruvate [Chen 2002]
Specific activity in Rattus norvegicus: 0.505 µmol/min/mg [Chen 2002]
Localisation in Rattus norvegicus: cytosol [Corfield 1985, Van Rinsum 1984, Chen 2002]
Source tissue in Rattus norvegicus: colonic mucosa [Corfield 1985, Corfield 1983]; kidney [Corfield 1985, Van Rinsum 1984, Watson 1966b]; liver [Corfield 1985, Van Rinsum 1984, Watson 1966b, Chen 2002]; brain [Van Rinsum 1984, Watson 1966b]; erythrocyte [Van Rinsum 1984, Watson 1966b]; intestinal mucosa [Van Rinsum 1984]; lung [Van Rinsum 1984, Watson 1966b]; muscle [Van Rinsum 1984, Watson 1966b]; pancreas [Van Rinsum 1984]; salivary gland [Van Rinsum 1984, Chen 2002]; spleen [Van Rinsum 1984, Watson 1966b]; thymus [Van Rinsum 1984]; colon [Corfield 1983]; skin [Watson 1966b]; testis [Watson 1966b]
Subunits in Rattus norvegicus: dimer (2 * 37000, SDS-PAGE) [Chen 2002]
Molecular weight in Rattus norvegicus: 37000 Da (2 * 37000, SDS-PAGE) [Chen 2002]; 75000 Da (gel filtration) [Chen 2002]
Stability in Rattus norvegicus: protected from inactivation by presence of phosphoenolpyruvate [Chen 2002]
Storage in Rattus norvegicus: 4°C, crude extract retains 60% of enzyme activity when stored for 1 week [Chen 2002]; 4°C, purified enzyme loses activity completely after 1 day in phosphate buffer [Chen 2002]; 4°C, purified enzyme, 50% of enzyme activity remains after 2 days in phosphate buffer containing 5 mM MgCl2, enzyme activity is lost entirely after 3 days [Chen 2002]
Names used in Rattus norvegicus: neuac-9-phosphate synthase [Corfield 1985]

Protein in Sus scrofa: pig [Roseman 1961, Watson 1966a]; hog [Watson 1966b]; porcine [Hagemeier 1986]
Natural substrates and products in Sus scrofa: N-acetyl-D-mannosamine 6-phosphate + phosphoenolpyruvate + H2O -> N-acetyl-neuraminate 9-phosphate + phosphate [Roseman 1961, Watson 1966a, Watson 1966b]; N-acetyl-D-mannosamine 6-phosphate + phosphoenolpyruvate + H2O -> N-acetyl-neuraminate 9-phosphate + phosphate (N-acetylneuraminic acid biosynthesis) [Hagemeier 1986]
Substrates and products in Sus scrofa: N-glycolyl-D-mannosamine 6-phosphate + phosphoenolpyruvate + H2O -> N-glycolyl-neuraminate 9-phosphate + phosphate [Roseman 1961, Watson 1966a, Watson 1966b]; N-acyl-D-mannosamine 6-phosphate + phosphoenolpyruvate + H2O -> N-acylneuraminate 9-phosphate + phosphate [Watson 1966b]; N-acyl-D-mannosamine 6-phosphate + phosphoenolpyruvate + H2O -> N-acylneuraminic acid 9-phosphate + phosphate [Watson 1966b]; N-acetyl-D-mannosamine 6-phosphate + phosphoenolpyruvate + H2O -> N-acetyl-neuraminate 9-phosphate + phosphate [Hagemeier 1986]
Metals and ions in Sus scrofa: Co2+ [Watson 1966a]; Mg2+ (maximal enzyme activity in presence of 0.02 M) [Watson 1966a]; Mn2+ [Watson 1966a, Watson 1966b]; Ca2+ or Cu2+ does not substitute for Mg2+ [Watson 1966a, Watson 1966b]; Ni2+ [Watson 1966a, Watson 1966b]; Fe2+ [Watson 1966b]; Mg2+ (essential, 0.01 M required for maximal activity) [Watson 1966b]; Al3+ does not substitute for Mg2+ [Watson 1966b]; Zn2+ [Watson 1966b]
Inhibitors (-) in Sus scrofa: EDTA [Watson 1966a, Watson 1966b]
KM in Sus scrofa: 0.69 mM for N-acetyl-D-mannosamine 6-phosphate [Watson 1966a, Watson 1966b]; 1.6 mM for N-glycolyl-D-mannosamine 6-phosphate [Watson 1966a, Watson 1966b]
Specific activity in Sus scrofa: 0.2 µmol/min/mg [Roseman 1961]; 0.83 µmol/min/mg [Watson 1966a, Watson 1966b]; 0.0013 µmol/min/mg (smooth muscle cells) [Hagemeier 1986]; 0.0015 µmol/min/mg (endothelial cells) [Hagemeier 1986]
Source tissue in Sus scrofa: submaxillary gland [Roseman 1961, Watson 1966a, Watson 1966b]; adrenal gland [Watson 1966b]; brain [Watson 1966b]; heart [Watson 1966b]; muscle [Watson 1966b]; ovary [Watson 1966b]; aorta [Hagemeier 1986]; endothelial cell [Hagemeier 1986]; smooth muscle [Hagemeier 1986]
pH optimum in Sus scrofa: 7.8 [Watson 1966a, Watson 1966b]
Stability in Sus scrofa: purified enzyme is unstable [Watson 1966a]; purified enzyme is unstable to freezing and thawing [Watson 1966b]
Storage in Sus scrofa: -20°C, crude extract stable for at least 1 month [Watson 1966a]; 0°C, loses approximately 25% of the activity during a 24-h period [Watson 1966a]; -18°C, crude extract can be stored [Watson 1966b]; 4°C, purified enzyme loses approximately half of its activity in 3 days [Watson 1966b]

Protein in Mus musculus: Nans (Q9JJH0) (mouse, neuB gene product accession. no.) [Nakata 2000]
Natural substrates and products in Mus musculus: N-acetyl-D-mannosamine 6-phosphate + phosphoenolpyruvate + H2O -> N-acetyl-neuraminate 9-phosphate + phosphate [Nakata 2000]
Localisation in Mus musculus: cytosol [Nakata 2000]
Subunits in Mus musculus: dimer (2 * 50000, SDS-PAGE) [Nakata 2000]; dimer (2 * 40000, amino acid sequence) [Nakata 2000]
Molecular weight in Mus musculus: 40000 Da (2 * 40000, amino acid sequence) [Nakata 2000]; 50000 Da (2 * 50000, SDS-PAGE) [Nakata 2000]; 80000 Da (gel filtration) [Nakata 2000]
Cloning in Mus musculus: cDNA cloned by PCR, transiently expressed in HeLa cells [Nakata 2000]
Purification in Mus musculus: recombinant enzyme [Nakata 2000]
Names used in Mus musculus: neu5ac-9-P synthase [Nakata 2000]

Protein in Drosophila melanogaster: Nans (Q9VG74) (sialic acid synthase, single genomic clone; Nans (Q9VG74): sialic acid synthase cDNA sequence) [Kim 2002]
Natural substrates and products in Drosophila melanogaster: N-acetyl-D-mannosamine 6-phosphate + phosphoenolpyruvate + H2O -> N-acetyl-neuraminate 9-phosphate + phosphate (sialic acid biosynthesis) [Kim 2002]
Substrates and products in Drosophila melanogaster: D-mannose 6-phosphate + phosphoenolpyruvate + H2O -> 2-keto-3-deoxy-D-glycero-D-galactononoic acid 9-phosphate + phosphate [Kim 2002]; N-acetyl-D-mannosamine 6-phosphate + phosphoenolpyruvate + H2O -> N-acetyl-neuraminate 9-phosphate + phosphate [Kim 2002]
Source tissue in Drosophila melanogaster: embryo [Kim 2002]; larva [Kim 2002]; SCHNEIDER-2 cell [Kim 2002]
Molecular weight in Drosophila melanogaster: 41000 Da (SDS-PAGE) [Kim 2002]
Cloning in Drosophila melanogaster: cloned and expressed in either bacterial or baculoviral expression systems [Kim 2002]
Names used in Drosophila melanogaster: DmSAS [Kim 2002]

Protein in Ovis aries: sheep [Watson 1966b]
Natural substrates and products in Ovis aries: N-acetyl-D-mannosamine 6-phosphate + phosphoenolpyruvate + H2O -> N-acetyl-neuraminate 9-phosphate + phosphate [Watson 1966b]
Substrates and products in Ovis aries: N-acyl-D-mannosamine 6-phosphate + phosphoenolpyruvate + H2O -> N-acylneuraminic acid 9-phosphate + phosphate [Watson 1966b]; N-glycolyl-D-mannosamine 6-phosphate + phosphoenolpyruvate + H2O -> N-glycolyl-neuraminate 9-phosphate + phosphate [Watson 1966b]
Source tissue in Ovis aries: submaxillary gland [Watson 1966b]

Protein in Rattus norvegicus Sprague-Dawley: Sprague-Dawley [Corfield 1985, Corfield 1983]
Natural substrates and products in Rattus norvegicus Sprague-Dawley: N-acetyl-D-mannosamine 6-phosphate + phosphoenolpyruvate + H2O -> N-acetyl-neuraminate 9-phosphate + phosphate (sialic acid metabolism, biosynthesis of N-acetyl-D-neuraminic acid via its 9-phosphate) [Corfield 1985]; N-acetyl-D-mannosamine 6-phosphate + phosphoenolpyruvate + H2O -> N-acetyl-neuraminate 9-phosphate + phosphate [Corfield 1983]
Substrates and products in Rattus norvegicus Sprague-Dawley: N-acetyl-D-mannosamine 6-phosphate + phosphoenolpyruvate + H2O -> N-acetyl-neuraminate 9-phosphate + phosphate [Corfield 1985]

Natural substrates and products in Rattus norvegicus Wistar: N-acetyl-D-mannosamine 6-phosphate + phosphoenolpyruvate + H2O -> N-acetyl-neuraminate 9-phosphate + phosphate (final steps of the biosynthetic pathway of N-acetylneuraminic acid) [Van Rinsum 1984]
Substrates and products in Rattus norvegicus Wistar: N-acetyl-D-mannosamine 6-phosphate + phosphoenolpyruvate + H2O -> N-acetyl-neuraminate 9-phosphate + phosphate [Van Rinsum 1984]

Protein in Escherichia coli: neuB gene product amino acid sequence accession. no. [Nakata 2000, Chen 2002, Kim 2002]
Natural substrates and products in Escherichia coli: N-acetyl-D-mannosamine 6-phosphate + phosphoenolpyruvate + H2O -> N-acetyl-neuraminate 9-phosphate + phosphate [Nakata 2000, Chen 2002, Kim 2002]

References:
[Corfield 1985] Corfield, A.P.; Clamp, J.R.; Wagner, S.A. The metabolism of sialic acids in isolated rat colonic mucosal cells (1985), Biochem. J., 226, 163-174.
[Van Rinsum 1984] Van Rinsum, J.; van Dijk, W.; Hooghwinkel, G.J.M.; Ferwerda, W. Subcellular localization and tissue distribution of sialic acid-forming enzymes. N-acetylneuraminate-9-phosphate synthase and N-acetylneuraminate 9-phosphatase (1984), Biochem. J., 223, 323-328.
[Corfield 1983] Corfield, A.P.; Rainey, J.B.; Clamp, J.R.; Wagner, S.A. Changes in the activity of the enzymes involved in sialic acid metabolism in isolated rat colonic mucosal cells on administration of azoxymethane (1983), Biochem. Soc. Trans., 11, 766-767.
[Roseman 1961] Roseman, S.; Jourdian, G.W.; Watson, D.; Rood, R. Enzymatic synthesis of sialic acid 9-phosphates (1961), Biochemistry, 47, 958-961.
[Watson 1966a] Watson, D.; Jourdian, G.W.; Roseman, S. N-Acylneuraminic (sialic) acid 9-phosphate synthetase (1966), Methods Enzymol., 8, 201-205.
[Watson 1966b] Watson, D.; Jourdian, G.W.; Roseman, S. The sialic acids. VIII. Sialic acid 9-phosphate synthetase (1966), J. Biol. Chem., 241, 5627-5636.
[Hagemeier 1986] Hagemeier, C.; Vischer, P.; Buddecke, E. Studies on the biosynthesis of N-acetylneuraminic acid in cultured arterial wall cells (1986), Biochem. Soc. Trans., 14, 1173-1174.
[Nakata 2000] Nakata, D.; Close, B.E.; Colley, K.J.; Matsuda, T.; Kitajima, K. Molecular cloning and expression of the mouse N-acetylneuraminic acid 9-phosphate synthase which does not have deaminoneuraminic acid (KDN) 9-phosphate synthase activity (2000), Biochem. Biophys. Res. Commun., 273, 642-648.
[Chen 2002] Chen, H.; Blume, A.; Zimmermann-Kordmann, M.; Reutter, W.; Hinderlich, S. Purification and characterization of N-acetylneuraminic acid-9-phosphate synthase from rat liver (2002), Glycobiology, 12, 65-71.
[Kim 2002] Kim, K.; Lawrence, S.M.; Park, J.; Pitts, L.; Vann, W.F.; Betenbaugh, M.J.; Palter, K.B. Expression of a functional Drosophila melanogaster N-acetylneuraminic acid (Neu5Ac) phosphate synthase gene: Evidence for endogenous sialic acid biosynthetic ability in insects (2002), Glycobiology, 12, 73-83.
[Viswanathan 2005] Viswanathan, K.; Narang, S.; Hinderlich, S.; Lee, Y.C.; Betenbaugh, M.J. Engineering intracellular CMP-sialic acid metabolism into insect cells and methods to enhance its generation (2005), Biochemistry, 44, 7526-7534.
[Gulesserian 2007] Gulesserian, T.; Engidawork, E.; Fountoulakis, M.; Lubec, G. Manifold decrease of sialic acid synthase in fetal Down syndrome brain (2007), Amino Acids, 32, 141-144.
[Hao 2005] Hao, J.; Balagurumoorthy, P.; Sarilla, S.; Sundaramoorthy, M. Cloning, expression, and characterization of sialic acid synthases (2005), Biochem. Biophys. Res. Commun., 338, 1507-1514.
[Go 2007] Go, S.; Sato, C.; Yin, J.; Kannagi, R.; Kitajima, K. Hypoxia-enhanced expression of free deaminoneuraminic acid in human cancer cells (2007), Biochem. Biophys. Res. Commun., 357, 537-542.
[Hao 2006] Hao, J.; Vann, W.F.; Hinderlich, S.; Sundaramoorthy, M. Elimination of 2-keto-3-deoxy-D-glycero-D-galacto-nonulosonic acid 9-phosphate synthase activity from human N-acetylneuraminic acid 9-phosphate synthase by a single mutation (2006), Biochem. J., 397, 195-201.
[Hamada 2006] Hamada, T.; Ito, Y.; Abe, T.; Hayashi, F.; Guentert, P.; Inoue, M.; Kigawa, T.; Terada, T.; Shirouzu, M.; Yoshida, M.; Tanaka, A.; Sugano, S.; Yokoyama, S.; Hirota, H. Solution structure of the antifreeze-like domain of human sialic acid synthase (2006), Protein Sci., 15, 1010-1016.
[Reaves 2008] Reaves, M.L.; Lopez, L.C.; Daskalova, S.M. Replacement of the antifreeze-like domain of human N-acetylneuraminic acid phosphate synthase with the mouse antifreeze-like domain impacts both N-acetylneuraminic acid 9-phosphate synthase and 2-keto-3-deoxy-D-glycero-D-galacto-nonulosonic acid 9-phosphate synthase activities (2008), BMB rep., 41, 72-78.
[Castilho 2008] Castilho, A.; Pabst, M.; Leonard, R.; Veit, C.; Altmann, F.; Mach, L.; Gloessl, J.; Strasser, R.; Steinkellner, H. Construction of a functional CMP-sialic acid biosynthesis pathway in Arabidopsis (2008), Plant Physiol., 147, 331-339.